AUNIP (chromosome 1 open reading frame 135)
Signalling relations curated in SPIKE. Organism: Homo sapiens.

Upstream: MYC activates (+) AUNIP by transcription regulation. MYC putative target genes [Zeller 2006, PMID 17093053]